Mucus cell differentiation during epidermal development enabled by jag1b Drer
GO-CAM causal activity model. Organism: Danio rerio.

Activities:
1. activity of jag1b [mutant phenotype: PMID 34962934]
   is causally upstream of or within epidermal cell differentiation [mutant phenotype: PMID 34962934]

Gene products: jag1b